Organism: Homo sapiens

Regulation collected from pathway and interaction resources:
1. MITF (Microphthalmia-associated transcription factor) inhibits [this gene product] [SPIKE; PMID 10903182, 15459106, 15576400]
2. LHX2 (LIM/homeobox protein Lhx2) activates [this gene product] [SPIKE; PMID 19906857]
3. SIX3 (Homeobox protein SIX3) activates [this gene product] [SPIKE; PMID 20890044]
4. LHX3 (LIM/homeobox protein Lhx3) induces transcription of [this gene product] [GOA; PMID 18539116]
5. NEUROG3 (Neurogenin-3) induces transcription of [this gene product] [GEREDB, SIGNOR, TRRUST, DoRothEA confidence D; PMID 19028584]

Intercellular roles and location: intracellular

Target: VSX2
Identifier: P58304
Protein name: Visual system homeobox 2